# TRIB1 (tribbles pseudokinase 1)

Organism: Homo sapiens
Source: CollecTRI2
Regulator class: candidate transcription cofactor
Content: signed links from curated resources and from text mining of abstracts (ExTRI2); counts in brackets are statements of an increase or a decrease

Activated targets (44):
- CD163 (CD163 molecule): ExTRI2; PMID 30926388
- CDK2 (cyclin dependent kinase 2): ExTRI2; PMID 15467737
- IL1B (interleukin 1 beta): ExTRI2 (2 up, 0 down); PMID 29899113
- AKT1 (AKT serine/threonine kinase 1): ExTRI2 (6 up, 1 down); PMID 27431682, 17293442, 37784591
- MBP (myelin basic protein): ExTRI2; PMID 9348197
- NOS2 (nitric oxide synthase 2): ExTRI2; PMID 29899113
- ABCG1 (ATP binding cassette subfamily G member 1): ExTRI2; PMID 28673011
- IHH (Indian hedgehog signaling molecule): ExTRI2; PMID 28874841
- CXCL2 (C-X-C motif chemokine ligand 2): ExTRI2; PMID 30926388
- MMP2 (matrix metallopeptidase 2): ExTRI2 (3 up, 0 down); PMID 28624785
- MRC1 (mannose receptor C-type 1): ExTRI2; PMID 29899113
- FN1 (fibronectin 1): ExTRI2; PMID 15525600
- MTTP (microsomal triglyceride transfer protein): ExTRI2 (3 up, 0 down); PMID 26657055, 26517924
- TG (thyroglobulin): ExTRI2; PMID 36497320
- MYH6 (myosin heavy chain 6): ExTRI2; PMID 10747007
- KLF9 (KLF transcription factor 9): ExTRI2; PMID 10438482
- CXCL8 (C-X-C motif chemokine ligand 8): ExTRI2; PMID 30926388, 28087598
- MTOR (mechanistic target of rapamycin kinase): ExTRI2; PMID 19160403
- CTNNB1 (catenin beta 1): ExTRI2 (2 up, 1 down); PMID 19160403, 34881468, 29176948, 12951064
- FGF21 (fibroblast growth factor 21): ExTRI2; PMID 25501997
- JAK1 (Janus kinase 1): ExTRI2 (2 up, 0 down); PMID 29899113
- ACACA (acetyl-CoA carboxylase alpha): ExTRI2; PMID 34128473
- TSHR (thyroid stimulating hormone receptor): ExTRI2; PMID 10810302
- CCR2 (C-C motif chemokine receptor 2): ExTRI2; PMID 29899113
- RPS6KB1 (ribosomal protein S6 kinase B1): ExTRI2; PMID 19160403
- CD44 (CD44 molecule (IN blood group)): ExTRI2; PMID 25019984
- ABCA1 (ATP binding cassette subfamily A member 1): ExTRI2; PMID 28673011
- LDLR (low density lipoprotein receptor): ExTRI2 (3 up, 3 down); PMID 19916081, 34779419, 26547624, 9712728, 25811180
- ARG1 (arginase 1): ExTRI2; PMID 29899113
- TPO (thyroid peroxidase): ExTRI2; PMID 36497320
- NR1H3 (nuclear receptor subfamily 1 group H member 3): ExTRI2 (3 up, 1 down); PMID 17628006, 28673011, 15319359
- HSPA5 (heat shock protein family A (Hsp70) member 5): ExTRI2; PMID 24962028
- CXCL3 (C-X-C motif chemokine ligand 3): ExTRI2; PMID 29899113
- CDKN1B (cyclin dependent kinase inhibitor 1B): ExTRI2; PMID 32265926, 15467737
- ANGPTL4 (angiopoietin like 4): ExTRI2; PMID 34890852
- NKX2-1 (NK2 homeobox 1): ExTRI2; PMID 36497320
- RETNLB (resistin like beta): ExTRI2; PMID 29899113
- MMP7 (matrix metallopeptidase 7): ExTRI2; PMID 29176948
- MYC (MYC proto-oncogene, bHLH transcription factor): ExTRI2; PMID 29176948
- MAPK1 (mitogen-activated protein kinase 1): ExTRI2 (4 up, 0 down); PMID 29599769, 37528172, 37784591
- SLC10A1 (solute carrier family 10 member 1): ExTRI2; PMID 28938430
- MLXIPL (MLX interacting protein like): ExTRI2 (2 up, 0 down); PMID 19324998
- ERG (ETS transcription factor ERG): ExTRI2 (2 up, 0 down); PMID 32730594
- PPARG (peroxisome proliferator activated receptor gamma): ExTRI2; PMID 28673011

Repressed targets (38):
- NFE2L2 (NFE2 like bZIP transcription factor 2): ExTRI2; PMID 37355685
- CEBPB (CCAAT enhancer binding protein beta): ExTRI2 (0 up, 2 down); PMID 17724128
- ATF3 (activating transcription factor 3): ExTRI2 (1 up, 1 down); PMID 34779419
- CGA (glycoprotein hormones, alpha polypeptide): ExTRI2 (0 up, 2 down); PMID 21430027, 9709914
- CYP3A4 (cytochrome P450 family 3 subfamily A member 4): ExTRI2 (0 up, 2 down); PMID 20171174
- PCK2 (phosphoenolpyruvate carboxykinase 2, mitochondrial): ExTRI2 (0 up, 2 down); PMID 30556236
- JAG1 (jagged canonical Notch ligand 1): ExTRI2; PMID 31966755
- NOTCH1 (notch receptor 1): ExTRI2; PMID 31966755
- E2F1 (E2F transcription factor 1): ExTRI2 (1 up, 2 down); PMID 15467737, 28242412
- CYP27B1 (cytochrome P450 family 27 subfamily B member 1): ExTRI2 (0 up, 2 down); PMID 23307792
- IL6 (interleukin 6): ExTRI2 (2 up, 1 down); PMID 24832046, 29899113
- ADIPOQ (adiponectin, C1Q and collagen domain containing): ExTRI2 (0 up, 2 down); PMID 34890852
- MYH7 (myosin heavy chain 7): ExTRI2; PMID 21149577
- NFKBIZ (NFKB inhibitor zeta): ExTRI2; PMID 30926388
- PLN (phospholamban): ExTRI2; PMID 20392835
- IL2 (interleukin 2): ExTRI2 (5 up, 1 down); PMID 26235576
- SHH (sonic hedgehog signaling molecule): ExTRI2; PMID 28874841
- VIM (vimentin): ExTRI2; PMID 31966755
- SKP2 (S-phase kinase associated protein 2): ExTRI2 (1 up, 2 down); PMID 28972075, 30643022
- RARA (retinoic acid receptor alpha): ExTRI2; PMID 21053424
- CCNA2 (cyclin A2): ExTRI2; PMID 18037966
- STAT5A (signal transducer and activator of transcription 5A): ExTRI2; PMID 10976919
- FOXO1 (forkhead box O1): ExTRI2 (0 up, 3 down); PMID 30556236
- ADRB3 (adrenoceptor beta 3): ExTRI2; PMID 34847077
- IL15 (interleukin 15): ExTRI2 (0 up, 2 down); PMID 35664073
- TNF (tumor necrosis factor): ExTRI2 (1 up, 1 down); PMID 29899113, 23810419
- CCND1 (cyclin D1): ExTRI2 (4 up, 2 down); PMID 28087598, 12951064, 24121026, 32265926, 18037966, 20956942
- PCSK9 (proprotein convertase subtilisin/kexin type 9): ExTRI2; PMID 26547624
- APOB (apolipoprotein B): ExTRI2 (1 up, 1 down); PMID 26657055, 34779419
- TRH (thyrotropin releasing hormone): ExTRI2 (4 up, 6 down); PMID 16936638, 16930836, 14726446, 18679634, 12089358
- KLRK1 (killer cell lectin like receptor K1): ExTRI2; PMID 36824931
- NME1 (NME/NM23 nucleoside diphosphate kinase 1): ExTRI2; PMID 10875256
- TP53 (tumor protein p53): ExTRI2 (0 up, 5 down); PMID 25832642, 26521947, 29176948, 37784591
- RUNX2 (RUNX family transcription factor 2): ExTRI2; PMID 36497320
- CEBPA (CCAAT enhancer binding protein alpha): ExTRI2 (1 up, 7 down); PMID 23884858, 31688456, 27390356, 29881822, 23810419, 34847077, 30917956, 26657055 and 5 more
- G6PC1 (glucose-6-phosphatase catalytic subunit 1): ExTRI2 (0 up, 2 down); PMID 30556236, 23922917
- HNF4A (hepatocyte nuclear factor 4 alpha): ExTRI2 (1 up, 1 down); PMID 28717196, 26657055
- PTTG1 (PTTG1 regulator of sister chromatid separation, securin): ExTRI2 (1 up, 1 down); PMID 28242412

Targets with no sign in the literature, given a positive sign by the database's default rules (11):
- GPHA2 (glycoprotein hormone subunit alpha 2): ExTRI2; PMID 17363077
- CSF2 (colony stimulating factor 2): ExTRI2; PMID 28087598
- AP2A2 (adaptor related protein complex 2 subunit alpha 2): ExTRI2; PMID 22160327
- HOXA9 (homeobox A9): ExTRI2; PMID 32730594
- DIO1 (iodothyronine deiodinase 1): ExTRI2; PMID 20691260
- CDKN1A (cyclin dependent kinase inhibitor 1A): ExTRI2; PMID 32265926
- BCL2 (BCL2 apoptosis regulator): ExTRI2; PMID 32265926
- BDNF (brain derived neurotrophic factor): ExTRI2; PMID 35354077
- THRB (thyroid hormone receptor beta): ExTRI2; PMID 26241124, 25774556
- RXRA (retinoid X receptor alpha): ExTRI2; PMID 21402532
- BAX (BCL2 associated X, apoptosis regulator): ExTRI2; PMID 32265926
